4-Amino-5-aminomethyl-2-methylpyrimidine (cpd21497) in ModelSEED biochemistry

formula C6H11N4, charge 1, mass 138.0; SMILES Cc1ncc(C[NH3+])c(N)n1; InChIKey OZOHTVFCSKFMLL-UHFFFAOYSA-O

Synonyms: (4-amino-2-methylpyrimidin-5-yl)methanaminium; 2-methyl-4-amino-5-aminomethylpyrimidine; 4-amino-5-azaniumylmethyl-2-methylpyrimidine; aminomethylpyrimidine

KEGG C20267; MetaCyc CPD-13578; ChEBI 63416

Formed in:
- H2O + N-Formyl-4-amino-5-aminomethyl-2-methylpyrimidine => Formate + 4-Amino-5-aminomethyl-2-methylpyrimidine (rxn23044, EC 3.5.1.-)
Consumed in:
- H2O + 4-Amino-5-aminomethyl-2-methylpyrimidine <=> NH3 + Toxopyrimidine (rxn16839, EC 3.5.99.2)